Candidate Homo sapiens genes, from OCR of the figure and alias matching: CLCA4, PIK3CA, PIK3CG, PIK3R3, PIK3R4, PIK3CB, PIK3CD, PIK3R5, PIK3R6, AKT2, AKT3, AKT1

Caption: Molecular schematic diagram concerning miR-590-3p in CRCCAF-derived exosomal miR-590-3p mediates the radioresistance through the downregulation of CLCA4 and the inactivation of the PI3K/Akt signaling pathway.
Paper: Exosomal miR-590-3p derived from cancer-associated fibroblasts confers radioresistance in colorectal cancer. Xijuan Chen, et al. Mol Ther Nucleic Acids. 2021 Jun 4;24:113-126. PMC7943971, F8
Pathway figure: Molecular schematic diagram concerning miR-590-3p in CRCCAF-derived exosomal miR-590-3p mediates the radioresistance through the downregulation of CLCA4 and the inactivation of the PI3K/Akt signaling pathway
